Reaction: 2 reduced [NADPH--hemoprotein reductase] (MNXM1090405) + L-trihomomethionine (MNXM730749) + 2 O2 (MNXM735438) = 2 oxidized [NADPH--hemoprotein reductase] (MNXM1090406) + CO2 (MNXM13) + (E)-6-(methylsulfanyl)hexanal oxime (MNXM3517) + 3 H2O (WATER)
Not balanced or not checked.
Compounds:
- reduced [NADPH--hemoprotein reductase] (MNXM1090405; rheaG:11964)
- L-trihomomethionine (MNXM730749; chebi:134633), C8H17NO2S, charge 0, SMILES CSCCCCC[C@H]([NH3+])C(=O)[O-]
- O2 (MNXM735438; chebi:15379), O2, charge 0, SMILES O=O
- oxidized [NADPH--hemoprotein reductase] (MNXM1090406; rheaG:11965)
- CO2 (MNXM13; chebi:16526), CO2, charge 0, SMILES O=C=O
- (E)-6-(methylsulfanyl)hexanal oxime (MNXM3517; chebi:134681), C7H15NOS, charge 0, SMILES CSCCCCC/C=N/O
- H2O (WATER; mnx:WATER), H2O, charge 0, SMILES [H]O[H]

The same reaction in each source database:
- Rhea: L-trihomomethionine + 2 reduced [NADPH--hemoprotein reductase] + 2 O2 = (E)-6-(methylsulfanyl)hexanal oxime + 2 oxidized [NADPH--hemoprotein reductase] + CO2 + 3 H2O + 2 H(+)

Names: homomethionine N-monooxygenase
EC numbers: 1.14.14.42 (homomethionine N-monooxygenase)
Source identifiers: Rhea 32723
MetaNetX MNXR166783
